RHEA:47384: 4-acetoxyphenol + H2O = hydroquinone + acetate + H(+)

Left side:
- 4-acetoxyphenol [4-hydroxyphenyl acetate]: CHEBI:31128; formula C8H8O3, charge 0; SMILES CC(=O)Oc1ccc(O)cc1
- H2O [water]: CHEBI:15377; formula H2O, charge 0; SMILES O
Right side:
- hydroquinone: CHEBI:17594; formula C6H6O2, charge 0; SMILES Oc1ccc(O)cc1
- acetate: CHEBI:30089; formula C2H3O2, charge -1; SMILES CC(=O)[O-]
- H(+) [hydron]: CHEBI:15378; formula H, charge 1; SMILES [H+]
Reaction SMILES (left to right): CC(=O)OC1=CC=C(O)C=C1.[H]O[H]>>OC1=CC=C(O)C=C1.CC(=O)[O-].[H+]
Status: approved, chemically balanced.

Enzymes curated in Swiss-Prot (1 proteins, 1 organisms):
- Mycobacterium tuberculosis (strain ATCC 25618 / H37Rv): lipN, Carboxylic ester hydrolase LipN (P95125; experimental; PMID:26212120)

Literature: PMID:26212120
